Multiple viruses activate the mTOR signaling pathway through different molecular mechanisms to promote replication
Viral-host interactions mediated by the mTOR signaling pathway. Zizhen Ming, et al. Cell Insight. 2026 Apr;5(2). PMC13080458, F2

Multiple viruses activate the mTOR signaling pathway through different molecular mechanisms to promote replication. The figure presents the viral strategies that converge on mTOR activation across DNA viruses (HCMV, HBV, KSHV, EBV), RNA viruses (IAV, HIV), and emerging viruses (SARS-CoV-2). (1) HCMV sustains mTORC1 activity through the viral protein UL38, primarily by relieving TSC2-mediated repression, whereas HBV engages the PI3K–AKT pathway and exhibits context-dependent regulation via AMPK-associated and PI3K/AKT signaling; (2) The γ-herpesviruses EBV and KSHV activate mTOR signaling through viral oncogenic proteins such as LMP1 or early/lytic proteins that converge on upstream PI3K/AKT nodes; (3) Among RNA viruses, IAV downregulates REDD1 to relieve TSC1/2-dependent inhibition of mTORC1, while virus-induced miR-101 upregulation provides a counter-regulatory brake on mTOR activity; HIV Tat promotes mTOR activation; (4) SARS-CoV-2 nsp14 interacts with Raptor to enhance mTORC1 signaling. Activated mTOR reprograms host metabolism by enhancing cap-dependent translation, lipid biosynthesis, and nucleotide production, thereby supporting viral genome replication, virion assembly, and infected-cell survival

Text mining of the figure suggests these Homo sapiens genes: TSC2, TSC1, MTOR, AICDA
